Pathway figure: HEV infection leads to the expression of IFN and other proinflammatory cytokines through activation of interferon regulatory factor 3 (IRF3) and nuclear factor kB (NFkB) pathways
Paper: Clinical features and determinants of chronicity in hepatitis E virus infection. Shivakumar Narayanan, et al. J Viral Hepat. ;26(4):414-421. PMC6437685, F2
Text mining of the figure suggests these Homo sapiens genes: STAT1, STAT2, TBK1, IRF3, IRF9

Caption: HEV infection leads to the expression of IFN and other proinflammatory cytokines through activation of interferon regulatory factor 3 (IRF3) and nuclear factor kB (NFkB) pathways. IFNs induce IFN-stimulated genes through the JAK/STAT pathway. ORF-3 binding to STAT-1 restricts phosphorylation and the downstream activation of ISG expression, while at same time enhancing IFN-α production by interacting with the RIG-1 receptor. With permission from Debing, Moradpur et al. J Hepatol 2016; 65(1):200–212. RIG-1, retinoic acid-inducible gene; TBK-1, TANK-binding kinase
